A drug

Properties
* Formula: C9H23NO7P2
* Exact mass: 319.0950
* Mol weight: 319.23

Efficacy
* Antiresorptive, Farnesylpyrophosphate synthetase inhibitor

Targets
* FDPS

Pathways of the targets
* Terpenoid backbone biosynthesis (hsa00900)

Interactions
* Drug interaction

Class
* Musculo-skeletal system agent
* DG03232  Osteoporosis agent
* DG01600  Bisphosphonate

Name of this drug: Ibandronic acid (INN)
KEGG drug D08056

Classification
* Anatomical Therapeutic Chemical (ATC) classification > M MUSCULO-SKELETAL SYSTEM > M05 DRUGS FOR TREATMENT OF BONE DISEASES > M05B DRUGS AFFECTING BONE STRUCTURE AND MINERALIZATION > M05BA Bisphosphonates > M05BA06 Ibandronic acid
* Drug groups > Musculo-skeletal system agent > DG03232  Osteoporosis agent > DG01600  Bisphosphonate > DG00785  Ibandronic acid
* Target-based classification of drugs > Enzymes > Transferases (EC2) > Alkyl/Aryl transferases > FDPS
* New drug approvals in Europe [br08329.html] > European public assessment reports (EPAR) authorised medicine

Comment
* Bisphosphonate
* ATC code: M05BA06
* Chemical structure group: DG00785
* Product (DG00785): D04486<JP/US>

Cross-references
* CAS: 114084-78-5
* PubChem: 96024748
* PDB-CCD: BFQ[PDBj]
* LigandBox: D08056
* J-GLOBAL: J476.066B
